6 reactions in ModelSEED biochemistry, ordered through shared intermediates.

1. Sucrose + Acceptor <=> 3-Ketosucrose + Donor-H2
  hexopyranoside-cytochrome c oxidoreductase, rxn19816; EC 1.1.99.13
2. H2O + 3-Ketosucrose => D-Fructose + 3-dehydro-alpha-D-glucose
  3-KETOGLUCOSIDASE-RXN.c, rxn17760; EC 3.2.1.-; dG'0 -6.2 +/- 0.6 kcal/mol (eQuilibrator)
3. NADP + alpha-D-Glucose <=> NADPH + H+ + 3-dehydro-alpha-D-glucose
  3-ketoglucose reductase, rxn19990; EC 1.1.1.-; dG'0 2.2 +/- 0.4 kcal/mol (eQuilibrator)
4. NADP + D-Glucose <=> NADPH + H+ + 3-dehydro-alpha-D-glucose
  unnamed reaction, rxn48261; dG'0 2.4 +/- 0.5 kcal/mol (eQuilibrator)
5. ATP + beta-D-Fructose <=> ADP + H+ + beta-D-Fructose 6-phosphate
  ATP:D-fructose 6-phosphotransferase, rxn15435; EC 2.7.1.1, 2.7.1.4; dG'0 -3.8 +/- 1.5 kcal/mol (dGPredictor)
6. H2O + 3-Ketosucrose => 3-dehydro-alpha-D-glucose + beta-D-Fructose
  3-KETOGLUCOSIDASE-RXN.c.metaexp.BETA-D-FRUCTOSE, rxn35676; EC 3.2.1.-; dG'0 -5.6 +/- 0.6 kcal/mol (eQuilibrator)

Name of this MetaCyc pathway: sucrose degradation VII (sucrose 3-dehydrogenase)
Classes: Sucrose Degradation; Sugar Degradation; Carbohydrate Degradation; Degradation/Utilization/Assimilation